Riboflavin biosynthesis in Saccharolobus islandicus (strain M.14.25 / Kamchatka #1) (Sulfolobus islandicus)

Class: Cofactor biosynthesis

Sub-pathway: riboflavin from 2-hydroxy-3-oxobutyl phosphate and 5-amino-6-(D-ribitylamino)uracil
Step 1 of 2: 6,7-dimethyl-8-ribityllumazine synthase, gene ribH (M1425_1703), UniProt C3MX02, EC 2.5.1.78
  (2S)-2-hydroxy-3-oxobutyl phosphate + 5-amino-6-(D-ribitylamino)uracil = 6,7-dimethyl-8-(1-D-ribityl)lumazine + phosphate + 2 H2O + H(+) [RHEA:26152]
  Function: Catalyzes the formation of 6,7-dimethyl-8-ribityllumazine by condensation of 5-amino-6-(D-ribitylamino)uracil with 3,4-dihydroxy-2-butanone 4-phosphate. This is the penultimate step in the biosynthesis of riboflavin.
  Evidence for the pathway: by sequence model
